Organism: Homo sapiens

Regulation collected from pathway and interaction resources:
ABL1 (Tyrosine-protein kinase ABL1) activates [this gene product] [PhosphoSite, REACH, Reactome, SIGNOR, SPIKE, Sparser, dbPTM, iPTMnet; PMID 17623672, 23354023, 20841568]
Signalling regulators without a cited paper, each activates [this gene product]: MTG1 [Cui2007, Wang]; RAC1, RAC2, RAC3 [Wang]
AR (Androgen receptor) regulates transcription of [this gene product] [HTRIdb; PMID 20610535]
HIF1A (Hypoxia-inducible factor 1-alpha) induces transcription of [this gene product] [TRRUST, DoRothEA confidence D; PMID 22581642]
STAT3 (Signal transducer and activator of transcription 3) induces transcription of [this gene product] [ExTRI, NTNU.Curated; PMID 23677069]
hsa-miR-200b-3p targets the mRNA of [this gene product] [miR2Disease, miRTarBase, miRecords; PMID 19801681, 25510861]
hsa-miR-200a-3p targets the mRNA of [this gene product] [miR2Disease, miRTarBase; PMID 19801681]
hsa-miR-429 targets the mRNA of [this gene product] [miR2Disease, miRTarBase; PMID 19801681]
Phosphorylation at Tyr151 by ABL1 [PhosphoSite, Reactome, SIGNOR, dbPTM; PMID 17623672]
Phosphorylation at Tyr248 by ABL1 [PhosphoSite, REACH, SIGNOR, Sparser, dbPTM; PMID 17623672, 23354023]
Phosphorylation at Tyr337 by ABL1 [PhosphoSite, REACH, SIGNOR, Sparser, dbPTM; PMID 17623672, 23354023]
Phosphorylation at Tyr486 by ABL1 [PhosphoSite, REACH, SIGNOR, Sparser, dbPTM; PMID 17623672, 23354023]
Binding partners, no direction known: ABI2 [Cui2007, HINT, HuRI, Wang; PMID 33961781]; CTNNBL1 [Cui2007, Wang]; EGFR [HINT, IntAct, Lit-BM-17; PMID 24658140, 25402006, 31980649, 35512704]; PIK3R1 [HPRD, InnateDB; PMID 15826941]; PSMA7 [Cui2007, Wang]

Intercellular roles and location: intracellular

Target: WASF3
Identifier: Q9UPY6
Protein name: Actin-binding protein WASF3